A drug

[Properties]
- Component: Japanese angelica root, Alisma rhizome, Cnidium rhizome, Peony root, Poria sclerotium, (Atractylodes rhizome | Atractylodes lancea rhizome), Astragalus root, Uncaria hook

[Efficacy]
- Analgesic, Antihypertensive, Blood replenishment

This drug is Tokishakuyakusankaogichoto.
KEGG drug D10047

[Classification]
- Risk category of Japanese OTC drugs > Second-class OTC drugs > TCM formulas > Tokishakuyakusankaogichoto
- Traditional Chinese Medicine in Japan > Formulas > Formulas for Qi > Sedative formulas
- Traditional Chinese Medicine in Japan > Formulas > Formulas for blood > Formulas for replenishing blood

[Cross-references]
- PubChem: 135626767
